EC 2.4.1.224: glucuronosyl-N-acetylglucosaminyl-proteoglycan 4-alpha-N-acetylglucosaminyltransferase (BRENDA) (part 1 of 2)
Reaction: UDP-N-acetyl-D-glucosamine + beta-D-glucuronosyl-(1->4)-N-acetyl-alpha-D-glucosaminyl-proteoglycan = UDP + N-acetyl-alpha-D-glucosaminyl-(1->4)-beta-D-glucuronosyl-(1->4)-N-acetyl-alpha-D-glucosaminyl-proteoglycan
Class: Transferases > Glycosyltransferases > Hexosyltransferases
Synonyms: alpha-N-acetylglucosaminyltransferase II, exostosin-1, exostosin-2, Exostosin1, Exostosin2, EXT1, EXT2, extosin, glucuronyl-N-acetylglucosaminoproteoglycan 4-alpha-N-acetylglucosaminyltransferase, heparan sulfate polymerase, heparan sulfate synthesis enzyme, KfiA, More, N-acetyl-D-glucosaminyl-(N-acetyl-D-glucosamine) transferase, sister of tout velu, sister of tout-velu, sotv, tout-velu, ttv, UDP-GlcNAc:oligosaccharide beta-N-acetylglucosaminyltransferase
KEGG pathways: Glycosaminoglycan biosynthesis - heparan sulfate / heparin
MetaCyc pathways: heparan sulfate biosynthesis

Protein:
- Dictyostelium discoideum, Caenorhabditis elegans, Homo sapiens, no activity in yeast, Bos taurus, Mus musculus, Cricetinae, Escherichia coli, Mus musculus C57BL/6 [Sharkey 1989, Kitagawa 2001, Senay 2000, Lidholt 1992, Lind 1993, Lidholt 1994, Lind 1999, Wei 2000, Kim 2001, McCormic 1998, Wuyts 2000, Chen 2006, Roberts 2008, Osterholm 2009, Matsumoto 2010]
- EXT1 protein; Mus musculus [Senay 2000]
- EXT2 protein; Bos taurus [Senay 2000]
- K 5; Escherichia coli, Escherichia coli O18:K5 [Lidholt 1994]
- adult 6-week-old C57BL/6 mice; Mus musculus [Murakami 2006]
- deficiency mutant CHO-K1 used for experiments; Cricetinae [Lind 1999]
- enzyme EXT1, EXT2 constructs from Bos taurus; Homo sapiens [McCormick 2000]
- enzyme EXT2, enzyme EXT1 from Homo sapiens; Bos taurus [McCormick 2000]
- enzyme sotv, homologue of mammalian EXT2; Drosophila melanogaster [Bornemann 2004]
- enzymes ttv and sotv; Drosophila melanogaster [Han 2005]
- gene ext2; Danio rerio [Fischer 2011]
- gene sext1 and ext2; Mus musculus, Mus musculus BALB/c [Wang 2013]
- mutation in pgsD gene locus; deficiency mutant CHO-K1 used for experiments; Cricetinae [Wei 2000]
- recombinant enzymes EXT1 and EXT2 lacking transmembrane domains; Homo sapiens [Busse 2003]
- wild type mouse fibroblasts and deficiency mutant cell line Sog9, EXT1 protein; Mus musculus [McCormic 1998]
- wild type mouse fibroblasts and deficiency mutant cell line gro2C; Mus musculus [Lind 1998]
- botv (Q9XZ08); Drosophila melanogaster [Kim 2002]
- Ext1 (P97464) (gene EXT1); Mus musculus [Huegel 2013, Zhang 2015]
- EXT1 (Q16394); Homo sapiens [Wu 2018, Kero 2018]
- EXT1 (Q16394) (EXT1 (Q16394): Australian Caucasian multiple sclerosis population); Homo sapiens [Okolicsanyi 2020]
- EXT1 (Q16394), EXT2 (Q93063); Homo sapiens [Hecht 2005, Sembajwe 2018, Ushakov 2017]
- EXT1 (Q16394), EXT2 (Q93063) (EXT1 (Q16394): gene EXT1; EXT2 (Q93063): gene ext2); Homo sapiens [Mooij 2014]
- EXT2 (O77783); Bos taurus [Lind 1998]
- Ext2 (P70428), Ext1 (P97464) (Ext2 (P70428): gene ext2; Ext1 (P97464): gene EXT1); Mus musculus [Mooij 2014]
- EXT2 (Q93063) (Mennonite population, gene EXT2); Homo sapiens [Farhan 2015]
- ttv (Q9V730), sotv (Q9Y169) (ttv (Q9V730): gene EXT1; sotv (Q9Y169): gene ext2); Drosophila melanogaster [Chang 2013]

Natural substrates and products:
- the Ext1/Ext2 complex possesses higher glycosyltransferase activity than Ext1 or Ext2 alone; Mus musculus, Mus musculus BALB/c [Wang 2013]
- UDP-N-acetyl-D-glucosamine + beta-D-glucuronosyl-(1->4)-N-acetyl-alpha-D-glucosaminyl-proteoglycan -> UDP + N-acetyl-alpha-D-glucosaminyl-(1->4)-beta-D-glucuronosyl-(1->4)-N-acetyl-alpha-D-glucosaminyl-proteoglycan (elongation of growing chains of heparin and heparan sulfate, tumor suppressor); Homo sapiens, Caenorhabditis elegans, Mus musculus, Bos taurus, Escherichia coli, Escherichia coli K5, Escherichia coli O18:K5, Cricetinae, Drosophila melanogaster [Kitagawa 2001, Senay 2000, Lind 1998, Lidholt 1992, Lind 1993, Lidholt 1994, Lind 1999, Wei 2000, Kim 2001, Kim 2002, McCormic 1998]

Substrates and products:
- EXT1 and EXT2 proteins also acts as beta(1,4)-glucuronyltransferase (EC 2.4.1.225); Homo sapiens, Mus musculus, Bos taurus [Kitagawa 2001, Senay 2000, Lind 1998, Lidholt 1992, Lind 1993]
- different acceptors tested for activity with UDP-N-acetyl-D-glucosamine; Homo sapiens, Caenorhabditis elegans [Kitagawa 2001]
- formation of homo- and heterooligomeric complex of EXT1 and EXT2, heterooligomeric complexes have substantially higher glycosyltransferase activity than EXT1 or EXT2 has alone; Homo sapiens [McCormick 2000]
- formation of homo- and heterooligomeric complexes of EXT1 and EXT2, heterooligomeric complexes have substantially higher glycosyltransferase activity than EXT1 or EXT2 has alone; Bos taurus [McCormick 2000]
- the EXT1 and EXT2 hetero-oligomeric complex has glycosyltransferase activity that is essential for the synthesis and expression of heparan sulfate glycosaminoglycans; Homo sapiens [Roberts 2008]
- 2 UDP-N-acetyl-alpha-D-glucosamine + D-Man-alpha-(1->3)-[D-Man-alpha-(1->6)]-D-Man-alpha-(1->6)-[D-Man-alpha-(1->3)]-D-Man-beta-(1->4)-D-GlcNAc -> 2 UDP + D-Man-alpha-(1->3)-[D-Man-alpha-(1->6)]-[D-GlcNAc-beta-(1->4)]-D-Man-alpha-(1->6)-[D-Man-alpha-(1->3)]-D-Man-beta-(1->4)-D-GlcNAc + D-Man-alpha-(1->3)-[D-Man-alpha-(1->6)]-D-Man-alpha-(1->6)-[D-Man-alpha-(1->3)]-[D-GlcNAc-beta-(1->4)]-D-Man-beta-(1->4)-D-GlcNAc; Dictyostelium discoideum [Sharkey 1989]
- UDP-N-acetyl-alpha-D-glucosamine + D-Man-alpha-(1->2)-D-Man-alpha-(1->3)-[D-Man-(alpha-(1->2)-D-Man-alpha-(1->6)]-D-Man-alpha-(1->6)-[D-Man-(alpha-(1->2)-D-Man-(alpha-(1->2)-D-Man-alpha-(1->3)]-D-Man-beta-(1->4)-D-GlcNAc -> UDP D-Man-alpha-(1->2)-D-Man-alpha-(1->3)-[D-Man-(alpha-(1->2)-D-Man-alpha-(1->6)]-[D-GlcNAc-beta-(1->4)]-D-Man-alpha-(1->6)-[D-Man-(alpha-(1->2)-D-Man-(alpha-(1->2)-D-Man-alpha-(1->3)]-D-Man-beta-(1->4)-D-GlcNAc; Dictyostelium discoideum [Sharkey 1989]
- UDP-N-acetyl-D-glucosamine + (mannose)9-N-acetyl-D-glucosamine -> ?; Dictyostelium discoideum [Sharkey 1989]
- UDP-N-acetyl-D-glucosamine + [D-glucuronic acid-N-acetyl-glucosamine]14 -D-glucuronic acid-2,5-anhydro-D-mannose -> ?; Mus musculus [Lidholt 1992]
- UDP-N-acetyl-D-glucosamine + [D-glucuronic acid-N-acetyl-glucosamine]4 -D-glucuronic acid-2,5-anhydro-D-mannose -> ?; Mus musculus [Lidholt 1992]
- UDP-N-acetyl-D-glucosamine + [D-glucuronosyl-beta-(1->4)-N-acetyl-D-glucoseamin-alpha-(1->4)]n-D-glucuronosyl-2,5-anhydro-D-mannose -> UDP + N-acetyl-alpha-D-glucosaminyl-(1->4)-[D-glucuronosyl-beta-(1->4)-N-acetyl-D-glucoseaminyl-alpha-(1->4)]n-D-glucuronosyl-2,5-anhydro-D-mannose (different activities observed for acetylated and sulfated acceptors); Mus musculus, Escherichia coli, Escherichia coli K5, Escherichia coli O18:K5 [Lidholt 1994]
- UDP-N-acetyl-D-glucosamine + [D-glucuronosyl-beta-(1->4)-N-acetyl-D-glucoseamin-alpha-(1->4)]n-D-glucuronosyl-2,5-anhydro-D-mannose -> UDP + N-acetyl-alpha-D-glucosaminyl-(1->4)-[D-glucuronosyl-beta-(1->4)-N-acetyl-D-glucoseaminyl-alpha-(1->4)]n-D-glucuronosyl-2,5-anhydro-D-mannose (heptasaccharide and nonasaccharide serve as acceptors); Escherichia coli, Escherichia coli K5, Escherichia coli O18:K5 [Lidholt 1994]
- UDP-N-acetyl-D-glucosamine + [D-glucuronosyl-beta-(1->4)-N-acetyl-D-glucoseamin-alpha-(1->4)]n-D-glucuronosyl-2,5-anhydro-D-mannose -> UDP + N-acetyl-alpha-D-glucosaminyl-(1->4)-[D-glucuronosyl-beta-(1->4)-N-acetyl-D-glucoseaminyl-alpha-(1->4)]n-D-glucuronosyl-2,5-anhydro-D-mannose (octasaccharide but not nonasaccharide serves as acceptor); Bos taurus [Lind 1993]
- UDP-N-acetyl-D-glucosamine + [D-glucuronosyl-beta-(1->4)-N-acetyl-D-glucoseamin-alpha-(1->4)]n-D-glucuronosyl-2,5-anhydro-D-mannose -> UDP + N-acetyl-alpha-D-glucosaminyl-(1->4)-[D-glucuronosyl-beta-(1->4)-N-acetyl-D-glucoseaminyl-alpha-(1->4)]n-D-glucuronosyl-2,5-anhydro-D-mannose (substrate is produced by E. coli K5, acceptor ability increases with increasing chain length); Mus musculus, Bos taurus [Lidholt 1992]
- UDP-N-acetyl-D-glucosamine + alpha-D-glucuronosyl-(1-4)-N-acetylglucoside -> UDP + alpha-N-acetyl-D-glucosaminyl-alpha-D-glucuronosyl-(1-4)-N-acetylglucoside; Homo sapiens, Bos taurus [McCormick 2000]
- UDP-N-acetyl-D-glucosamine + beta-D-glucuronosyl-(1,4)-N-acetyl-alpha-D-glucosaminyl-proteoglycan -> UDP + N-acetyl-alpha-D-glucosaminyl-(1,4)-beta-D-glucuronosyl-(1,4)-N-acetyl-alpha-D-glucosaminyl-proteoglycan; Escherichia coli [Chen 2006]
- UDP-N-acetyl-D-glucosamine + beta-D-glucuronosyl-(1->4)-N-acetyl-alpha-D-glucosaminyl-proteoglycan -> UDP + N-acetyl-alpha-D-glucosaminyl-(1->4)-beta-D-glucuronosyl-(1->4)-N-acetyl-alpha-D-glucosaminyl-proteoglycan; Homo sapiens, Caenorhabditis elegans, Mus musculus, Bos taurus, Escherichia coli, Escherichia coli K5, Escherichia coli O18:K5, Cricetinae, Drosophila melanogaster [Kitagawa 2001, Senay 2000, Lind 1998, Lidholt 1992, Lind 1993, Lidholt 1994, Lind 1999, Wei 2000, Kim 2001, Kim 2002, McCormic 1998]
- UDP-N-acetyl-D-glucosamine + N-acetylheparosan oligosaccharide -> ? (with terminal nonreducing glucuronic acid); Drosophila melanogaster [Kim 2002]

Metals and ions:
- Mn2+ (required, can not be substituted by other divalent cations); Mus musculus [Lidholt 1992, Wei 2000]

Activators (+):
- detergent (required, range from 0.03-1%); Mus musculus [Wei 2000]

KM:
- KM-values for the disaccahride, tetrasaccharide, hexasaccharide and octasaccharide acceptors; Escherichia coli [Chen 2006]
- 0.006 mM for [D-glucuronic acid-N-acetyl-glucosamine]14 -D-glucuronic acid-2,5-anhydro-D-mannose; Mus musculus [Lidholt 1992]
- 0.06 mM for [D-glucuronic acid-N-acetyl-glucosamine]4 -D-glucuronic acid-2,5-anhydro-D-mannose; Mus musculus [Lidholt 1992]
- 0.094 mM for UDP-N-acetyl-D-glucosamine (pH 7.2); Escherichia coli [Chen 2006]
- 0.3 mM for UDP-N-acetyl-D-glucosamine; Mus musculus [Wei 2000]
- 0.4 mM for UDP-N-acetyl-D-glucosamine; Mus musculus [Lidholt 1992]
- 0.65 mM for (mannose)9-N-acetyl-D-glucosamine; Dictyostelium discoideum [Sharkey 1989]
- 1.2 mM for UDP-N-acetyl-D-glucosamine; Dictyostelium discoideum [Sharkey 1989]

Specific activity:
- specific activities of different pgsD mutants tested; Mus musculus [Wei 2000]

Function:
- malfunction (EXT1 influences fibroblast matrix interactions. Essential role of EXT1 in providing specific binding sites for growth factors and extracellular matrix proteins. Phosphorylation of ERK1/2 in response to FGF2 stimulation is markedly decreased in the Ext1 mutant fibroblasts, whereas neither PDGF-BB nor FGF10 signaling is significantly affected. Ext1 mutants display reduced ability to attach to collagen I and to contract collagen lattices. Reintroduction of Ext1 in Ext1 mutant fibroblasts rescues heparan sulfate chain length, FGF2 signaling, and the ability of the fibroblasts to contract collagen); Mus musculus [Osterholm 2009]
- malfunction (Fgf targeted gene expression is reduced in ext2 mutants and the remaining expression is readily inhibited by SU5402, an FGF receptor inhibitor. In the ext2 mutants, Fgf signaling is affected during nervous system development, mechanism, overview, and reduction of Fgf ligands in the mutants affects tail development. Wnt signaling is also affected in the ext2 mutants, while Hh dependent signaling is apparently unaffected in the ext2 mutants, Hh targeted gene expression is not reduced, the Hh inhibitor cyclopamine is not more affective in the mutants and Hh-dependent cell differentiation in the retina and in the myotome are normal in ext2 mutants, ext2 mutant phenotypes, overview); Danio rerio [Fischer 2011]
- malfunction (a reduction in either Ext1 or Ext2 can cause a reduction in heparan sulfate biosynthesis, overview. Suppression of Ext1 by siRNA in FBJ-S1 cells results in the decreased expression of heparan sulfate and enhanced motility); Mus musculus [Wang 2013]
- malfunction (conditional Ext1 mutant mice display severe limb skeletal defects, including shortened and malformed limb bones, oligodactyly, and fusion of joints. the segregation of the pSmad1/5/8-expressing chondrocytes and fibronectin-expressing perichondrium-like cells surrounding chondrocyte nodules is disrupted in mutant micromass cultures, Ext2-mutant phenotypes, detailed overview); Mus musculus [Matsumoto 2010]
- malfunction (deletion of Ext1 in the mesoderm induces a cardiac phenotype similar to that of a mutant with conditional deletion of UDP-glucose dehydrogenase, a key enzyme responsible for synthesis of all glycosaminoglycans. The outflow tract defect in conditional Ext1 knockout (Ext1f/f:Mesp1Cre) mice is attributable to the reduced contribution of second heart field and neural crest cells. Ext1 deletion leads to downregulation of FGF signaling in the pharyngeal mesoderm. Exogenous FGF8 ameliorates the defects in the outflow tract and pharyngeal explants. Phenotype, detailed overview); Mus musculus [Zhang 2015]
- malfunction (ectopic cartilage forms in Ext1-deficient mouse embryo long bones, phenotype overview. perichondrium phenotype and border function regulation is deregulated in hereditary multiple exostoses. Ext1 deficiency stimulates cartilage formation); Mus musculus [Huegel 2013]
- malfunction (effect of heterozygous mutations in heparan sulfate elongation genes EXT1 and EXT2 on endothelial function in vitro as well as in vivo, phenotype, overview); Mus musculus [Mooij 2014]
- malfunction (effect of heterozygous mutations in heparan sulfate elongation genes EXT1 and EXT2 on endothelial function in vitro as well as in vivo. Silencing of microvascular endothelial cell EXT1 and EXT2 under flow led to significant upregulation of endothelial nitric oxide synthesis and phospho-endothelial nitric oxide synthesis protein expression. Brachial artery flow-mediated dilation is significantly increased in hereditary multiple exostoses (HME) patients. In humans, heterozygous loss of function mutation in EXT1 and EXT2 are known to be involved in the development of HME syndrome, a disorder associated with bony tumor formation. In these humans, the loss-of-function mutations lead to alterations in the structure of tissue and plasma heparan sulfate composition, phenotype, overview); Homo sapiens [Mooij 2014]
- malfunction (mutations in the tumor suppressor genes EXT1 and EXT2 disturb heparan sulfate proteoglycan biosynthesis and cause multiple osteochondroma. A reduction in Rti shifts the steady-state distribution of EXTs to the trans-Golgi. These accumulated EXTs tend to be degraded and their re-entrance towards the route for polymerizing GAG chains is disengaged. Conversely, EXTs are mislocalized towards the transitional endoplasmic reticulum/cis-Golgi when Rti is overexpressed. Both loss of function and overexpression of rti result in incomplete heparan sulfate proteoglycans and perturb Hedgehog signaling); Drosophila melanogaster [Chang 2013]
- malfunction (phenotype of four patients showing clinical seizures-scoliosis-macrocephaly syndrome with seizures and macrocephaly due to decreased EXT2 expression and mutations M87R and R95C. SSM syndrome is characterised by seizures, intellectual disability, hypotonia, scoliosis, macrocephaly, hypertelorism and renal dysfunction. Phenotype, overview); Homo sapiens [Farhan 2015]
- malfunction (screening and identifying the gene mutation of EXT1 associated with multiple exostosis and the expression in tumor tissues); Homo sapiens [Wu 2018]
- metabolism (Exostosin glycosyltransferases exclusively catalyze heparan sulfate polymerization. Heparan sulfate/heparin, chondroitin sulfate, dermatan sulfate, and keratan sulfate form glycosaminoglycans, long linear polysaccharide chains consisting of repeat disaccharide units. Glycosaminoglycans are the major components of the extracellular matrix and play critical roles in regulating transport and signaling of numerous growth factors during embryonic development); Mus musculus [Zhang 2015]
- metabolism the enzymes is involved in heparan sulfate biosynthesis. EXT1, NDST1, and NDST2 differentially regulate heparan sulfate biosynthesis in human tooth germ; Homo sapiens [Kero 2018]
- physiological function (Ext1 and Ext2 are tumor suppressors. In the biosynthesis of heparan sulfate, after the attachment of a GlcNAc residue to GlcA-Gal-Gal-Xyl, Ext1 and Ext2 catalyze the subsequent elongation of glycosaminoglycans by alternately adding GlcA and GlcNAc to the end of the growing chain. Involvement of Ext1 and heparanase in migration of FBJ osteosarcoma cells, overview); Mus musculus [Wang 2013]
- physiological function (Ext1 and Ext2 together form a copolymerase which is responsible for the polymerization process where repeating units of N-acetylglucosamine and glucuronic acid are incorporated in the growing linear polysaccharide chain, see also EC 2.4.1.225. Gene ext2 is involved in Fgf and Wnt signaling but not in Hh signaling, ext2 is a general enhancer of Fgf target gene expression, ext2 interacts genetically with Fgf signaling during tail development, specificity for gene ext2 in signaling pathways during embryonic development, overview); Danio rerio [Fischer 2011]
- physiological function (Ext1 encodes an essential glycosyltransferase for heparan sulfate synthesis, heparan sulfate is essential for patterning of limb skeletal elements); Mus musculus [Matsumoto 2010]
- physiological function (Ext1 is a glycosyltransferase responsible for heparan sulfate synthesis. Function of Ext1 in heart development, overview. Ext1 expression in second heart field and neural crest cells is required for outflow tract remodeling. Ext1 is crucial for outflow tract formation in distinct progenitor cells, and heparan sulfate modulates FGF signaling during early heart development. Proper expression of Ext1 is required for cardiogenesis, heparan sulfate is required for heart development); Mus musculus [Zhang 2015]
- physiological function (exostosin (EXT) genes encode glycosyltransferases required for glycosaminoglycan chain polymerization in the biosynthesis of heparan sulfate proteoglycans. Synthesis of heparan sulfate proteoglycans requires sequential enzymatic modifications of glycoproteins in the Golgi. Drosophila Golgi phosphoprotein 3, GOLPH3 or rotini, Rti, regulates the biosynthesis of heparan sulfate proteoglycans by modulating the retrograde trafficking of exostosins. Rti regulates the stability of EXTs); Drosophila melanogaster [Chang 2013]
- physiological function (exostosin (EXT) genes encode glycosyltransferases required for glycosaminoglycan chain polymerization in the biosynthesis of heparan sulfate proteoglycans. Synthesis of heparan sulfate proteoglycans requires sequential enzymatic modifications of glycoproteins in the Golgi. Drosophila Golgi phosphoprotein 3, GOLPH3 or rotini, Rti, regulates the biosynthesis of heparan sulfate proteoglycans by modulating the retrograde trafficking of exostosins. Rti regulates the stability of EXTs. Proper function of EXTs depends not only on their enzymatic activities but also on their sub-compartmental distributions); Drosophila melanogaster [Chang 2013]
- physiological function (heparan sulfate elongation genes EXT1 and EXT2 are involved in heparan sulfate elongation and in maintaining endothelial homeostasis, presumably via increased nitric oxide bioavailability); Homo sapiens, Mus musculus [Mooij 2014]
- physiological function (in patients with hereditary multiple exostoses, functional loss of EXT1 results in exostoses (osteochondromas), but inactivation of both copies of the gene (germline mutation plus loss of the remaining wild-type allele) is not required for development of the bone lesions. No reported association between EXT1 abnormalities and renal disease. Deficiency of heparan sulfate and perlecan, together with accumulation of collagens, in the matrix of EXT1-associated osteochondromas); Homo sapiens [Roberts 2008]
- physiological function (key enzyme contributing to the generation of heparan sulfate chains. EXT1, with tumour suppressor properties, is involved in the initiation and polymerisation of the growing heparan sulfate chain. The study may suggest that no association exists between EXT1 and multiple sclerosis); Homo sapiens [Okolicsanyi 2020]
- physiological function (key enzymes contributing to the generation of heparan sulfate chains. EXT1, with documented tumour suppressor properties, is involved in the initiation and polymerisation of the growing heparan sulfate chain); Homo sapiens [Okolicsanyi 2020]
- physiological function (perichondrium phenotype and border function are deranged by Ext1 and heparan sulfate in developing long bones, and in ectopic cartilage formation); Mus musculus [Huegel 2013]
- physiological function the enzyme is involved in heparan sulfate biosynthesis; Homo sapiens [Ushakov 2017]

Expression:
- down-regulated (EXT1 is significantly decreased in MCF7 cells compared with the non-tumorigenic MCF10A cells, while no significant difference is observed between the two triple-negative cell lines, MDA-MB-231 and HCC38, and the ER- and PR-positive MCF10A cells); Homo sapiens [Sembajwe 2018]
- down-regulated (the expression of EXT2 is reduced in all cancer cell lines); Homo sapiens [Sembajwe 2018]
- the overall transcriptional activity of the main heparan sulfate biosynthesis-involved genes (EXT1, EXT2, NDST1,NDST2, GLCE, HS2ST1, HS3ST1, HS3ST2, HS6ST1, HS6ST2, SULF1, SULF2, HPSE) is decreased by 1.5-2fold in Grade II-III glioma (p < 0.01) and by 3-fold in Grade IV glioma (glioblastoma multiforme, GBM) (p < 0.05), as compared with the para-tumourous tissue (down-regulated); Homo sapiens [Ushakov 2017]

Localisation:
- cytoplasm; Homo sapiens [Kero 2018]
- endoplasmic reticulum; Mus musculus, Cricetinae [McCormic 1998]
- endoplasmic reticulum (EXT1 is an endoplasmic reticulum-localized type II transmembrane glycoprotein); Homo sapiens [Roberts 2008]
- endoplasmic reticulum (identical localization of sotv and ttv); Drosophila melanogaster [Han 2005]
- endoplasmic reticulum (transmembrane glycoprotein); Homo sapiens, Bos taurus [McCormick 2000]
- endoplasmic reticulum membrane (Ext1 and Ext2 are type II transmembrane glycoproteins); Mus musculus [Wang 2013]
- Golgi apparatus (EXT isozymes are localized mainly in the cis- and middle-Golgi stacks. Rotini, Rti, mediates the retrograde transport of EXT enzymes within the Golgi complex); Drosophila melanogaster [Chang 2013]
- Golgi apparatus (EXT isozymes are localized mainly in the cis- and middle-Golgi stacks. Rotini, Rti, mediates the retrograde transport of EXT enzymes within the Golgi complex. Rotini regulates the sub-compartmental distribution of EXTs in the Golgi); Drosophila melanogaster [Chang 2013]
- Golgi apparatus (EXT1 and EXT2 form a hetero-oligomeric complex that accumulates in the Golgi apparatus); Homo sapiens [Roberts 2008]
- Golgi apparatus (identical localization of sotv and ttv); Drosophila melanogaster [Han 2005]
- Golgi apparatus (transmembrane glycoprotein); Homo sapiens, Bos taurus [McCormick 2000]
- membrane; Mus musculus, Escherichia coli [Lidholt 1994]
- membrane (transmembrane protein); Mus musculus, Cricetinae [McCormic 1998]
- microsome; Mus musculus [Lidholt 1992, Lidholt 1994]

References:
[Sharkey 1989] Sharkey, D.J.; Kornfeld, R. Identification of an N-acetylglucosaminyltransferase in Dictyostelium discoideum that transfers an intersecting N-acetylglucosamine residue to high mannose oligosaccharides (1989), J. Biol. Chem., 264, 10411-10419.
[Kitagawa 2001] Kitagawa, H.; Egusa, N.; Tamura, J.I.; Kusche-Gullberg, M.; Lindahl, U.; Sugahara, K. rib-2, a Caenorhabditis elegans homolog of the human tumor suppressor EXT genes encodes a novel alpha-1,4-N-acetylglucosaminyltransferase involved in the biosynthetic initiation and elongation of heparan sulfate (2001), J. Biol. Chem., 276, 4834-4838.
[Senay 2000] Senay, C.; Lind, T.; Muguruma, K.; Tone, Y.; Kitagawa, H.; Sugahara, K.; Lidholt, K.; Lindahl, U.; Kusche-Gullberg, M. The EXT1/EXT2 tumor suppressors: catalytic activities and role in heparan sulfate biosynthesis (2000), EMBO Rep., 1, 282-286.
[Lind 1998] Lind, T.; Tufaro, F.; McCormick, C.; Lindahl, U.; Lidholt, K. The putative tumor suppressors EXT1 and EXT2 are glycosyltransferases required for the biosynthesis of heparan sulfate (1998), J. Biol. Chem., 273, 26265-26268.
[Lidholt 1992] Lidholt, K.; Lindahl, U. Biosynthesis of heparin. The D-glucuronosyl- and N-acetyl-D-glucosaminyltransferase reactions and their relation to polymer modification (1992), Biochem. J., 287, 21-29.
[Lind 1993] Lind, T.; Lindahl, U.; Lidholt, K. Biosynthesis of heparin/heparan sulfate. Identification of a 70-kDa protein catalyzing both the D-glucuronosyl- and the N-acetyl-D-glucosaminyltransferase reactions (1993), J. Biol. Chem., 268, 20705-20708.
[Lidholt 1994] Lidholt, K.; Fjelstad, M.; Jann, K.; Lindahl, U. Biosynthesis of heparin. XXV. Substrate specificities of glucosyltransferases involved in formation of heparin precursor and E. coli K5 capsular polysaccharides (1994), Carbohydr. Res., 255, 87-101.
[Lind 1999] Lind, T. Enzymes involved in heparan sulfate chain elongation (1999), Trends Glycosci. Glycotechnol., 11, 221-225.
[Wei 2000] Wei, G.; Bai, X.; Gabb, M.M.G.; Bame, K.J.; Koshy, T.I.; Spear, P.G.; Esko, J.D. Location of the glucuronosyltransferase domain in the heparan sulfate copolymerase EXT1 by analysis of Chinese hamster ovary cell mutants (2000), J. Biol. Chem., 275, 27733-27740.
[Kim 2001] Kim, B.T.; Kitagawa, H.; Tamura, J.I.; Saito, T.; Kusche-Gullberg, M.; Lindahl, U.; Sugahara, K. Human tumor suppressor EXT gene family members EXTL1 and EXTL3 encode alpha-1,4-N-acetylglucosaminyltransferases that likely are involved in heparan sulfate/heparin biosynthesis (2001), Proc. Natl. Acad. Sci. USA, 98, 7176-7181.
[Kim 2002] Kim, B.T.; Kitagawa, H.; Tamura, J.I.; Kusche-Gullberg, M.; Lindahl, U.; Sugahara, K. Demonstration of a novel gene DEXT3 of Drosophila melanogaster as the essential N-acetylglucosamine transferase in the heparan sulfate biosynthesis: Chain initiation and elongation (2002), J. Biol. Chem., 277, 13659-13665.
[McCormic 1998] McCormic, C.; Leduc, Y.; Martindale, D.; Mattison, K.; Esford, L.E.; Dyer, A.P.; Tufaro, F. The putative tumor suppressor EXT 1 alters the expression of cell surface heparan sulfate (1998), Nat. Genet., 19, 158-161.
[Han 2005] Han, C.; Belenkaya, T.Y.; Khodoun, M.; Tauchi, M.; Lin, X.; Lin, X. Distinct and collaborative roles of Drosophila EXT family proteins in morphopgen signalling and gradient formation (2005), Development, 131, 1563-1575.
[Bornemann 2004] Bornemann, D.J.; Duncan, J.E.; Staatz, W.; Selleck, S.; Warrior, R. Abrogation of heparan sulfate synthesis in Drosophila disrupts the Wingless, Hedgehog and Decapentaplegic signaling pathways (2004), Development, 131, 1927-198.
[Wuyts 2000] Wuyts, W.; van Hul, W. Molecular basis of multiple exostoses: mutations in the EXT1 and EXT2 genes (2000), Hum. Mutat., 15, 220-227.
[Busse 2003] Busse, M.; Kusche-Gullberg, M. In vitro polymerization of heparan sulfate backbone by the EXT proteins (2003), J. Biol. Chem., 278, 41333-41337.
[McCormick 2000] McCormick, C.; Duncan, G.; Goutsos, K.T.; Tufaro, F. The putative tumor suppressors EXT1 and EXT2 form a stable complex that accumulates in the Golgi apparatus and catalyzes the synthesis of heapran sulfate (2000), Proc. Natl. Acad. Sci. USA, 97, 668-673.
[Chen 2006] Chen, M.; Bridges, A.; Liu, J. Determination of the substrate specificities of N-acetyl-D-glucosaminyltransferase (2006), Biochemistry, 45, 12358-12365.
[Hecht 2005] Hecht, J.T.; Hayes, E.; Haynes, R.; Cole, W.G.; Long, R.J.; Farach-Carson, M.C.; Carson, D.D. Differentiation-induced loss of heparan sulfate in human exostosis derived chondrocytes (2005), Differentiation, 73, 212-221.
[Murakami 2006] Murakami, K.; Namikawa, K.; Shimizu, T.; Shirasawa, T.; Yoshida, S.; Kiyama, H. Nerve injury induces the expression of EXT2, a glycosyltransferase required for heparan sulfate synthesis (2006), Neuroscience, 141, 1961-1969.
[Roberts 2008] Roberts, I.S.; Gleadle, J.M. Familial nephropathy and multiple exostoses with exostosin-1 (EXT1) gene mutation (2008), J. Am. Soc. Nephrol., 19, 450-453.
[Osterholm 2009] Osterholm, C.; Barczyk, M.M.; Busse, M.; Gronning, M.; Reed, R.K.; Kusche-Gullberg, M. Mutation in the heparan sulfate biosynthesis enzyme EXT1 influences growth factor signaling and fibroblast interactions with the extracellular matrix (2009), J. Biol. Chem., 284, 34935-34943.
[Fischer 2011] Fischer, S.; Filipek-Gorniok, B.; Ledin, J. Zebrafish Ext2 is necessary for Fgf and Wnt signaling, but not for Hh signaling (2011), BMC Dev. Biol., 11, 53.
[Matsumoto 2010] Matsumoto, Y.; Matsumoto, K.; Irie, F.; Fukushi, J.; Stallcup, W.B.; Yamaguchi, Y. Conditional ablation of the heparan sulfate-synthesizing enzyme Ext1 leads to dysregulation of bone morphogenic protein signaling and severe skeletal defects (2010), J. Biol. Chem., 285, 19227-19234.
[Wang 2013] Wang, Y.; Yang, X.; Yamagata, S.; Yamagata, T.; Sato, T. Involvement of Ext1 and heparanase in migration of mouse FBJ osteosarcoma cells (2013), Mol. Cell. Biochem., 373, 63-72.
[Huegel 2013] Huegel, J.; Mundy, C.; Sgariglia, F.; Nygren, P.; Billings, P.C.; Yamaguchi, Y.; Koyama, E.; Pacifici, M. Perichondrium phenotype and border function are regulated by Ext1 and heparan sulfate in developing long bones: a mechanism likely deranged in hereditary multiple exostoses (2013), Dev. Biol., 377, 100-112.
[Chang 2013] Chang, W.L.; Chang, C.W.; Chang, Y.Y.; Sung, H.H.; Lin, M.D.; Chang, S.C.; Chen, C.H.; Huang, C.W.; Tung, K.S.; Chou, T.B. The Drosophila GOLPH3 homolog regulates the biosynthesis of heparan sulfate proteoglycans by modulating the retrograde trafficking of exostosins (2013), Development, 140, 2798-2807.
[Mooij 2014] Mooij, H.L.; Cabrales, P.; Bernelot Moens, S.J.; Xu, D.; Udayappan, S.D.; Tsai, A.G.; van der Sande, M.A.; de Groot, E.; Intaglietta, M.; Kastelein, J.J.; Dallinga-Thie, G.M.; Esko, J.D.; Stroes, E.S.; Nieuwdorp, M. Loss of function in heparan sulfate elongation genes EXT1 and EXT 2 results in improved nitric oxide bioavailability and endothelial function (2014), J. Am. Heart Assoc., 3, e001274.
[Farhan 2015] Farhan, S.M.; Wang, J.; Robinson, J.F.; Prasad, A.N.; Rupar, C.A.; Siu, V.M.; Siu, V.M.; Hegele, R.A. Old gene, new phenotype: mutations in heparan sulfate synthesis enzyme, EXT2 leads to seizure and developmental disorder, no exostoses (2015), J. Med. Genet., 52, 666-675.
[Zhang 2015] Zhang, R.; Cao, P.; Yang, Z.; Wang, Z.; Wu, J.L.; Chen, Y.; Pan, Y. Heparan sulfate biosynthesis enzyme, Ext1, contributes to outflow tract development of mouse heart via modulation of FGF signaling (2015), PLoS ONE, 10, e0136518.
[Wu 2018] Wu, Z.; Wang, Y.; Wang, J.; Chen, Y.; Guo, Y. The role of EXT1 gene mutation and its high expression of calcitonin gene-related peptide in the development of multiple exostosis (2018), Biochem. Biophys. Res. Commun., 505, 959-965 .
[Sembajwe 2018] Sembajwe, L.; Katta, K.; Gronning, M.; Kusche-Gullberg, M. The exostosin family of glycosyltransferases MRNA expression profiles and heparan sulphate structure in human breast carcinoma cell lines (2018), Biosci. Rep., 38, 1-12 .
[Kero 2018] Kero, D.; Bilandzija, T.; Arapovic, L.; Vukojevic, K.; Saraga-Babic, M. Syndecans and enzymes involved in heparan sulfate biosynthesis and degradation are differentially expressed during human dontogenesis (2018), Front. Physiol., 9, 732 .
[Okolicsanyi 2020] Okolicsanyi, R.K.; Bluhm, J.; Miller, C.; Griffiths, L.R.; Haupt, L.M. An investigation of genetic polymorphisms in heparan sulfate proteoglycan core proteins and key modification enzymes in an Australian Caucasian multiple sclerosis population (2020), Hum. Genomics, 14, 18 .
[Ushakov 2017] Ushakov, V.; Tsidulko, A.; De La Bourdonnaye, G.; Kazanskaya, G.; Volkov, A.; Kiselev, R.; Kobozev, V.; Kostromskaya, D.; Gaytan, A.; Krivoshapkin, A.; Aidagulova, S.; Grigorieva, E. Heparan sulfate biosynthetic system is inhibited in human glioma due to EXT1/2 and HS6ST1/2 down-regulation (2017), Int. J. Mol. Sci., 18, 2301 .